Caption: Potential degradation pathways for litter-derived flavonoids derived from the litter such as rutin can be degraded through the rutin catabolic pathway. Metabolites in red indicate those that were found labeled in our dataset, metabolites in yellow were present in the dataset but without label. The blue line indicates an alternate rutin degradation pathway that does not involve the formation of the intermediate quercetin
Paper: Tracing priming effects in palsa peat carbon dynamics using a stable isotope-assisted metabolomics approach. Christian Ayala-Ortiz, et al. Front Mol Biosci. 2025;12(NA). PMC12411887, F5
Pathway figure: Degradation pathways for litter-derived flavonoids derived from the litter such as rutin can be degraded through the rutin catabolic pathway
